Caption: De novo pathway and degradation of sphingomyelin. Ceramides are formed through de novo biosynthesis or degradation of the cell membrane constituent sphingomyelin. Sphingosine kinases (SphKs) catalyze the formation of S1P from sphingosine. Irreversible cleavage of S1P occurs via S1P lyase leading to hexadecenal and phosphoethanolamine.
Paper: Divergent Role of Sphingosine 1-Phosphate in Liver Health and Disease. Burkhard Kleuser. Int J Mol Sci. 2018 Mar;19(3):722. PMC5877583, F1
Pathway figure: De novo pathway and degradation of sphingomyelin
